MNXR182085: quinone reductase

Reaction: NADH + gamma-tocopherol = 2,3-dimethyl-6-phytylbenzene-1,4-diol + NAD(+)
Not balanced or not checked.
Compounds:
- NADH (MNXM10; chebi:57945), C21H27N7O14P2, charge -2, SMILES NC(=O)C1=CN([C@@H]2O[C@H](COP(=O)([O-])OP(=O)([O-])OC[C@H]3O[C@@H](N4C=NC5=C4N=CN=C5N)[C@H](O)[C@@H]3O)[C@@H](O)[C@H]2O)C=CC1
- gamma-tocopherol (MNXM733034; chebi:18185), C28H48O2, charge 0, SMILES CC1=C(O)C=C2CC[C@@](C)(CCC[C@H](C)CCC[C@H](C)CCCC(C)C)OC2=C1C
- 2,3-dimethyl-6-phytylbenzene-1,4-diol (MNXM4266; chebi:75921), C28H48O2, charge 0, SMILES CC1=C(O)C=C(C/C=C(\C)CCC[C@H](C)CCC[C@H](C)CCCC(C)C)C(O)=C1C
- NAD(+) (MNXM8; chebi:57540), C21H26N7O14P2, charge -1, SMILES NC(=O)C1=CC=C[N+]([C@@H]2O[C@H](COP(=O)([O-])OP(=O)([O-])OC[C@H]3O[C@@H](N4C=NC5=C4N=CN=C5N)[C@H](O)[C@@H]3O)[C@@H](O)[C@H]2O)=C1
EC numbers: 1.6.5.2 (NAD(P)H dehydrogenase (quinone))

The same reaction in each source database:
- ModelSEED rxn36847 (quinone reductase; DT-diaphorase; NAD(P)H dehydrogenase; NAD(P)H dehydrogenase (quinone); NAD(P)H menadione reductase; NAD(P)H-quinone dehydrogenase; NAD(P)H-quinone oxidoreductase; NAD(P)H2 dehydrogenase (quinone); NAD(P)H: (quinone-acceptor)oxidoreductase; NAD(P)H: menadione oxidoreductase; NAD(P)H:(quinone-acceptor) oxidoreductase; NAD(P)H:quinone oxidoreductase; NADH-menadione reductase; NQO1; NQOR-RXN.c.metaexp.DMPBQ_GAMA-TOCOPHEROL_NAD_NADH; QR1; dehydrogenase, reduced nicotinamide adenine dinucleotide (phosphate, quinone); diaphorase; flavoprotein NAD(P)H-quinone reductase; menadione oxidoreductase; menadione reductase; naphthoquinone reductase; p-benzoquinone reductase; phylloquinone reductase; reduced NAD(P)H dehydrogenase; reduced nicotinamide-adenine dinucleotide (phosphate) dehydrogenase; viologen accepting pyridine nucleotide oxidoreductase; vitamin K reductase; vitamin-K reductase): NADH + gamma-Tocopherol = NAD + H+ + 2,3-Dimethyl-5-phytylquinol
- ModelSEED rxn36929 (quinone reductase; DT-diaphorase; NAD(P)H dehydrogenase; NAD(P)H dehydrogenase (quinone); NAD(P)H menadione reductase; NAD(P)H-quinone dehydrogenase; NAD(P)H-quinone oxidoreductase; NAD(P)H2 dehydrogenase (quinone); NAD(P)H: (quinone-acceptor)oxidoreductase; NAD(P)H: menadione oxidoreductase; NAD(P)H:(quinone-acceptor) oxidoreductase; NAD(P)H:quinone oxidoreductase; NADH-menadione reductase; NQO1; NQOR-RXN.d.metaexp.DMPBQ_GAMA-TOCOPHEROL_NAD_NADH; QR1; dehydrogenase, reduced nicotinamide adenine dinucleotide (phosphate, quinone); diaphorase; flavoprotein NAD(P)H-quinone reductase; menadione oxidoreductase; menadione reductase; naphthoquinone reductase; p-benzoquinone reductase; phylloquinone reductase; reduced NAD(P)H dehydrogenase; reduced nicotinamide-adenine dinucleotide (phosphate) dehydrogenase; viologen accepting pyridine nucleotide oxidoreductase; vitamin K reductase; vitamin-K reductase): NADH + gamma-Tocopherol = NAD + H+ + 2,3-Dimethyl-5-phytylquinol
